EC 4.2.3.B66: ent-beyerene synthase (BRENDA)

Tezuka, D.; Ito, A.; Mitsuhashi, W.; Toyomasu, T.; Imai, R. The rice ent-kaurene synthase like 2 encodes a functional ent-beyerene synthase (2015), Biochem. Biophys. Res. Commun., 460, 766-771 .
Organisms: Oryza sativa Japonica Group
Protein: KSL2 (A0A0F7QZZ2) (cv. Yukihikari)
Reaction and mechanism: ent-copalyl diphosphate = ent-beyerene + diphosphate (reaction mechanism via carbocation intermediate, in comparison to ant-kaurene synthesis from ent-copalyl diphosphate (EC 4.2.3.19), mass spectrometric analysis)
Natural substrates and products: ent-copalyl diphosphate -> ent-beyerene + diphosphate
Substrates and products: recombinant OsKSL2 enzyme catalyzes the cyclization of ent-copalyl diphosphate into ent-beyerene as a major and ent-kaurene as a minor product, cf. EC 4.2.3.19, GC-MS product analysis
Metals and ions: Mg2+ (enzyme-bound)
Function: evolution (the enzyme belongs to the class I diterpene synthases); physiological function (OsKSL2 is a functional ent-beyerene synthase that is involved in defense mechanisms in rice roots. ent-Beyerene is an antimicrobial compound)
Expression: up-regulated (OsKSL2 is induced by methyl jasmonate)
Localisation: chloroplast (the first 58 residues of OsKSL2 function as a putative chloroplast transit peptide)
Source tissue: root
Variants: construction of a recombinant gene where GFP is fused to the putative chloroplast transit peptide (cTP) sequence of OsKSL2. The fusion gene is transiently expressed in rice leaf protoplasts. GFP signals from the transformed cells overlap with autofluorescence from chloroplasts, indicating that OsKSL2 is localized to the plastid. The subcellular localization of the recombinant GFP-tagged enzyme with GFP fused to a shorter transit peptide sequence from gene Os04g0612000 (UniProt ID Q0JA81) in protoplast cells does not localize to the plastids, the shorter sequence fails to function as a transit peptide
Cloning: gene OsKSL2, full-length enzyme DNA and amino acid sequence determination and analysis, sequence comparisons, recombinant expression of GST-tagged enzyme in Escherichia coli strain BL21
Names used: ent-kaurene synthase like 2; OsKSL2

Jackson, A.; Hershey, D.; Chesnut, T.; Xu, M.; Peters, R. Biochemical characterization of the castor bean ent-kaurene synthase(-like) family supports quantum chemical view of diterpene cyclization (2014), Phytochemistry, 103, 13 .
Organisms: Ricinus communis
Reaction and mechanism: ent-copalyl diphosphate = ent-beyerene + diphosphate (cyclization mechanism derived from quantum chemical calculation for the formation of ent-kaurene and related diterpenes, overview)
Natural substrates and products: ent-copalyl diphosphate -> ent-beyerene + diphosphate (via reaction intermediates ent-pimarenyl and ent-beyeranyl)
Substrates and products: the enzyme forms ent-kaurene via 4 consecutive intermediates (i.e. ent-pimarenyl, ent-beyeranyl, ent-trachylobanyl, and ent-kauranyl), three of which can be the precursor for different diterpenes other than ent-kaurene, overview. Enzyme product analysis by GC-MS. No production of ent-beyerene or ent-atiserene by isozymes RcKSL1 and RcKSL2
Function: evolution (plants have extensively diversified their arsenal of labdane-related diterpenoids (LRDs), in part via gene duplication and neo-functionalization of the ancestral ent-kaurene synthase (KS) required for gibberellin metabolism. Ricinus communis contains 4 RcKSL isozymes, molecular phylogenetic analysis indicates that RcKS(L)1 is significantly more closely related to dicotyl ent-kaurene synthases (KSs), while the other three, RcKSL2-4, cluster separately. RcKSL2-4 are in close proximity to each other, within a region of 65 kb, with RcKSL2 and 4 occurring as a tandem gene pair. RcKS(L)1 is the only isozyme to react with ent-CPP producing small amounts of ent-kaurene, and is referred to as RcKS1. Both RcKSL2 and RcKSL3 also are selectively reacting with ent-CPP with RcKSL2 producing primarily ent-trachylobane (70%) as well as smaller amounts of ent-kaurene (30%), and RcKSL3 producing ent-sandaracopimaradiene (94%) (EC 4.2.3.29) along with small amounts of ent-labdatriene (3%) and ent-pimaradiene (3%). RcKSL4 seems to be inactive, with no products evident from any substrate, but upon synthesis of a codon-optimized gene for the corrected aa sequence and functional analysis, RcKSL4 selectively reacts with ent-CPP and produces largely ent-beyerene (95%) along with very small amounts of ent-atiserene (4%) and ent-kaurene (1%). The enzymes belong to the terpene synthase family); physiological function (plants have extensively diversified their arsenal of labdane-related diterpenoids (LRDs), in part via gene duplication and neo-functionalization of the ancestral ent-kaurene synthase (KS) required for gibberellin metabolism)
Localisation: chloroplast
Cloning: isozyme determination and phylogenetic analysis and tree, sequence comparisons, overview. Synthetic RcKS(L) isozymes are truncated to remove the N-terminal plastid-directing transit peptide sequences, they are individually subcloned into compatible expression vectors and each coexpressed with either the geranylgeranyl phosphate synthase (GGPS), or the GGPS along with a CPS (EC 5.5.1.13) for recombinant expression in Escherichia coli
Names used: KS(-like) enzyme; KS(L); RcKS(L); RcKSL4